D-glycero-D-manno-heptose 7-phosphate biosynthesis in Escherichia coli O139:H28 (strain E24377A / ETEC)

Class: Carbohydrate biosynthesis

Sub-pathway: D-glycero-alpha-D-manno-heptose 7-phosphate and D-glycero-beta-D-manno-heptose 7-phosphate from sedoheptulose 7-phosphate
Step 1 of 1: Phosphoheptose isomerase, gene gmhA (EcE24377A_0254), UniProt A7ZHY1, EC 5.3.1.28
  2 D-sedoheptulose 7-phosphate = D-glycero-alpha-D-manno-heptose 7-phosphate + D-glycero-beta-D-manno-heptose 7-phosphate [RHEA:27489]
  Cofactors: Zn(2+)
  Location: Cytoplasm
  Function: Catalyzes the isomerization of sedoheptulose 7-phosphate in D-glycero-D-manno-heptose 7-phosphate.
  Evidence for the pathway: by sequence model
